Ascorbate-specific phosphotransferase enzyme IIB component (ulaB, b4194, UniProt P69822); also called Ascorbate-specific PTS system EIIB component

Organism: Escherichia coli K-12 MG1655
EC: 2.7.1.194
Location: Cytoplasm (Potential)
General function: Involved in sugar:hydrogen symporter activity
Specific function: The phosphoenolpyruvate-dependent sugar phosphotransferase system (sugar PTS), a major carbohydrate active -transport system, catalyzes the phosphorylation of incoming sugar substrates concomitantly with their translocation across the cell membrane. This system is involved in ascorbate transport

Reactions:
Protein EIIB N(pi)-phospho-L-histidine/cysteine + Sucrose => protein EIIB + sugar phosphate (PMID 22102590)
Protein N(pi)-phospho-L-histidine + Sugar <=> Protein histidine + Sugar phosphate (R03076)
Protein N(pi)-phospho-L-histidine + Ascorbic acid <=> Protein histidine + L-Ascorbate 6-phosphate
Ascorbic acid + HPr - phosphorylated => L-ascorbate 6-phosphate + HPr + L-Ascorbate 6-phosphate

Pathways:
Amino sugar and nucleotide sugar metabolism (ec00520); Ascorbate and aldarate metabolism (ec00053); Fructose and mannose metabolism (ec00051); Galactose metabolism (ec00052); Glycolysis / Gluconeogenesis (ec00010); Metabolic pathways (eco01100); Microbial metabolism in diverse environments (ec01120); Pentose phosphate pathway (ec00030); Starch and sucrose metabolism (ec00500)

Metabolites:
Ascorbic acid; L-Ascorbate 6-phosphate; Phosphoenolpyruvic acid; Pyruvic acid; Sucrose

Gene Ontology:
Function: carbohydrate transmembrane transporter activity; cation transmembrane transporter activity; cation:sugar symporter activity; ion transmembrane transporter activity; protein-N(PI)-phosphohistidine-sugar phosphotransferase activity; solute:cation symporter activity; substrate-specific transmembrane transporter activity; sugar:hydrogen symporter activity; transmembrane transporter activity; transporter activity
Process: carbohydrate transport; establishment of localization; phosphoenolpyruvate-dependent sugar phosphotransferase system; transport

References:
PMID 9278503, PMID 7610040, PMID 12374842, PMID 14996803, PMID 16738553, PMID 12644495